Organism: Mus musculus
Source: CORUM
Purification: anti bait coimmunoprecipitation
Reference: PMID 16111633

Subunits (2):
- Caml (calcium modulating ligand): Calcium signal-modulating cyclophilin ligand
- Lck (lck proto-oncogene, Src family tyrosine kinase): Proto-oncogene tyrosine-protein kinase LCK 

Complex: p56(Lck)-CAML complex
The results of the authors suggest that CAML interacts with p56Lck to regulate its subcellular localization and timely activation of the kinase in response to TCR induction. They propose that CAML functions to maintain the proper storage of p56Lck to prevent excessive activation and to ensure carefully measured release of the kinase in response to TCR stimulation, thereby facilitating productive T cell activation with less cell death.
Functions: transmembrane receptor protein tyrosine kinase signaling pathway; T cell differentiation
